Pathway: fatty acid biosynthesis
Organism: Buchnera aphidicola subsp. Acyrthosiphon pisum (strain Tuc7)

Class: Lipid metabolism

Member: Acyl carrier protein, gene acpP (BUAPTUC7_346), UniProt B8D7N9
  Location: Cytoplasm
  Function: Carrier of the growing fatty acid chain in fatty acid biosynthesis.
  Evidence for the pathway: by sequence model
